Curated model of A. baumannii AB5075 (BioModels MODEL2406250009): Pyruvate metabolism
Organism: Acinetobacter baumannii AB5075
22 reactions and 35 genes.
The model assigns no subsystems; reactions are grouped by the KEGG pathway of their KEGG reaction, so a group may be only a fragment of its pathway.

1. Aldehyde dehydrogenase (acetaldehyde, NAD), EC 1.2.1.5, 1.2.1.3
   Acetaldehyde + H2O + NAD+ => Acetate + 2 H+ + NADH  (cytosol)
   Genes: ABUW_2942 or ABUW_1884 or ABUW_1621 or ABUW_1869 or ABUW_2496 or ABUW_3390

2. Acetate kinase, EC 2.7.2.15, 2.7.2.1
   Acetate + ATP <=> Acetyl phosphate + ADP  (cytosol)
   Genes: ABUW_2350 or ABUW_3395

3. Phosphotransacetylase, EC 2.3.1.8
   Acetyl-CoA + Phosphate <=> Acetyl phosphate + CoA  (cytosol)
   Genes: ABUW_3396

4. Succinyl-CoA:acetate CoA transferase, EC 2.8.3.18
   Acetate + Succinyl-CoA <=> Acetyl-CoA + Succinate  (cytosol)
   Genes: ABUW_0255

5. Acetyl-CoA C-acetyltransferase, EC 2.3.1.9
   2 Acetyl-CoA <=> Acetoacetyl-CoA + CoA  (cytosol)
   Genes: ABUW_1872 or ABUW_0647 or ABUW_0638 or ABUW_1674 or ABUW_3573

6. 3-ketoacyl-CoA thiolase, EC 2.3.1.9
   Acetoacetyl-CoA + CoA => 2 Acetyl-CoA  (cytosol)
   Genes: ABUW_1674 or ABUW_0647 or ABUW_3573

7. Acetyl-CoA carboxylase, EC 6.4.1.2
   Acetyl-CoA + ATP + Bicarbonate => ADP + H+ + Malonyl-CoA + Phosphate  (cytosol)
   Genes: (ABUW_1697 and ABUW_1696 and ABUW_3274) or ABUW_3274 or (ABUW_1696 and ABUW_0623 and ABUW_3274) or (ABUW_1697 and ABUW_0623 and ABUW_1696 and ABUW_3274)

8. 2-isopropylmalate synthase, EC 2.3.3.13
   3-Methyl-2-oxobutanoate + Acetyl-CoA + H2O => 3-Carboxy-3-hydroxy-4-methylpentanoate + CoA + H+  (cytosol)
   Genes: ABUW_3405

9. Malate synthase, EC 2.3.3.9
   Acetyl-CoA + Glyoxylate + H2O => CoA + H+ + L-Malate  (cytosol)
   Genes: ABUW_2234

10. (S)-Malate:(acceptor) oxidoreductase, EC 1.1.5.4
   FAD + L-Malate => FADH2 + Oxaloacetate  (cytosol)
   Genes: ABUW_2973

11. Malate dehydrogenase, EC 1.1.1.37, 1.1.1.299
   L-Malate + NAD+ <=> H+ + NADH + Oxaloacetate  (cytosol)
   Genes: ABUW_0467

12. Oxaloacetate decarboxylase, EC 4.1.1.3, 1.1.1.38, 1.1.1.40
   H+ + Oxaloacetate => CO2 + Pyruvate  (cytosol)
   Genes: ABUW_3393

13. Phosphoenolpyruvate synthase, EC 2.7.9.2
   ATP + H2O + Pyruvate => AMP + 2 H+ + Phosphoenolpyruvate + Phosphate  (cytosol)
   Genes: ABUW_1555

14. Phosphoenolpyruvate carboxylase, EC 4.1.1.31
   CO2 + H2O + Phosphoenolpyruvate => H+ + Oxaloacetate + Phosphate  (cytosol)
   Genes: ABUW_0031

15. Phosphoenolpyruvate carboxykinase, EC 4.1.1.49
   ATP + Oxaloacetate => ADP + CO2 + Phosphoenolpyruvate  (cytosol)
   Genes: ABUW_0913

16. Fumarase, EC 4.2.1.2
   Fumarate + H2O <=> L-Malate  (cytosol)
   Genes: ABUW_1722 or ABUW_3397

17. Malic enzyme (NAD), EC 1.1.1.39, 1.1.1.38
   L-Malate + NAD+ => CO2 + NADH + Pyruvate  (cytosol)
   Genes: ABUW_3746

18. Malic enzyme (NADP), EC 1.1.1.40
   L-Malate + NADP+ => CO2 + NADPH + Pyruvate  (cytosol)
   Genes: ABUW_1220

19. Aldehyde dehydrogenase (acetaldehyde, NADP), EC 1.2.1.5, 1.2.1.-, 1.2.1.4
   Acetaldehyde + H2O + NADP+ => Acetate + 2 H+ + NADPH  (cytosol)
   Genes: ABUW_1621

20. Lactaldehyde dehydrogenase, EC 1.2.1.22
   H2O + L-Lactaldehyde + NAD+ => 2 H+ + L-Lactate + NADH  (cytosol)
   Genes: ABUW_2057 or ABUW_1621 or ABUW_2496

21. Hydroxyacylglutathione hydrolase, EC 3.1.2.6
   H2O + (R)-S-Lactoylglutathione => Reduced glutathione + H+ + D-Lactate  (cytosol)
   Genes: ABUW_1527 or ABUW_2123

22. Lactoylglutathione lyase, EC 4.4.1.5
   Reduced glutathione + Methylglyoxal => (R)-S-Lactoylglutathione  (cytosol)
   Genes: ABUW_1135